Regulon: GEMM_RNA_motif regulon
Species: Vibrio harveyi ATCC BAA-1116
Database: RegPrecise 3
Biological process: Second messenger response
Effector: Cyclic diguanylate
Regulator family: RF01051
Regulog: GEMM_RNA_motif - Vibrionales
Regulator type: RNA regulatory element
Size: 1 genes in 1 operons
Method: comparative genomics reconstruction; positions are relative to the first gene's start codon

Regulated operons:
- tfoX. Element: GTCACGCACAGGGCA... at -207 (score 67.8). Genes: tfoX (VIBHAR_01580): Positive regulator of competence TfoX.
